Organisms with evidence: Abies grandis, Picea abies, Picea sitchensis, Pinus contorta, Pinus taeda
Source: MetaCyc

Reaction steps:
1. (2E,6E)-farnesyl diphosphate => (+)-δ-selinene + diphosphate (EC 4.2.3.76)
   enzyme: δ-selinene synthase [Abies grandis], encoded by f-δsel1 (O64404)
   enzyme: δ-selinene-like synthase [Picea sitchensis], encoded by dss (Q20HU6)
2. (2E,6E)-farnesyl diphosphate => (-)-β-caryophyllene + diphosphate (EC 4.2.3.57)
   enzyme: beta-caryophyllene synthase [Artemisia annua], encoded by QHS1 (Q8SA63)
   enzyme: caryophyllene synthase [Solanum lycopersicum], encoded by CAHS (D5KXD2)
   enzyme: (E)-beta-caryophyllene synthase [Zea mays], encoded by tps23 (ZEAMMB73_Zm00001d024234), TPS23 (B2C4D4)
   enzyme: (E)-beta-caryophyllene synthase [Zea luxurians], encoded by tps23 (B2C4D5)
   enzyme: beta-caryophyllene synthase [Cucumis sativus], encoded by bcp (Q66PX8)
   enzyme: (E)-β-caryophyllene synthase [Arabidopsis thaliana], encoded by AT5G23960 (At5g23960); located in cytosol
   enzyme: (E)-β-caryophyllene synthase [Zingiber zerumbet], encoded by zss1 (B1B1U3)
   enzyme: (E)-β-caryophyllene synthase [Abies grandis], encoded by f-δsel1 (O64404)
   enzyme: (E)-β-caryophyllene synthase [Oryza sativa], encoded by OsTPS3 (Q6ZJL3)
3. (2E,6E)-farnesyl diphosphate => γ-humulene + diphosphate (EC 4.2.3.56)
   enzyme: γ-humulene synthase [Abies grandis], encoded by f-γhum (O64405)
4. (2E,6E)-farnesyl diphosphate => longifolene + diphosphate (EC 4.2.3.58)
   enzyme: longifolene synthase [Picea abies], encoded by TPS-Lon (Q675L0)
   enzyme: longifolene synthase [Abies grandis], encoded by f-γhum (O64405)
5. (2E,6E)-farnesyl diphosphate => α-longipinene + diphosphate (EC 4.2.3.80)
   enzyme: α-longipinene synthase [Abies grandis], encoded by f-γhum (O64405)
   enzyme: α-longipinene synthase [Picea abies], encoded by TPS-Lon (Q675L0)
   follows step 1, 2, 3
6. (2E,6E)-farnesyl diphosphate => (E)-α-bisabolene + diphosphate (EC 4.2.3.38)
   enzyme: (E)-α-bisabolene synthase [Picea abies], encoded by TPS-Bis (Q675L6)
   enzyme: (E)-α-bisabolene synthase, gene not recorded
   enzyme: (E)-α-bisabolene synthase [Abies grandis], encoded by f-γhum (O64405)
   enzyme: (E)-alpha-bisabolene synthase [Abies grandis], encoded by f-Eαbis (f-Eαbis); located in cytosol

Genes (14): f-δsel1, dss, QHS1, CAHS, tps23, bcp, AT5G23960, TPS23, zss1, OsTPS3, f-γhum, TPS-Lon, TPS-Bis, f-Eαbis

This is the pathway oleoresin sesquiterpene volatiles biosynthesis

Identifier: PWY-5425
Pathway class: Sesquiterpenoid Biosynthesis
Part of: superpathway of oleoresin turpentine biosynthesis
Linked pathways: (2E,6E)-farnesyl diphosphate -> trans, trans-farnesyl diphosphate biosynthesis
Expected taxonomic range: Coniferales
References: PMID 9618485, 15310829, 10322558, 9442047, 11337413

Summary:
General Background

Oleoresin (also simply termed 'resin' or 'pitch') is a viscous secretion common in coniferous trees, which is involved in the chemical and physical defense of conifers against predators (such as bettles and fungal pathogens). The accumulated resin is released upon tissue injury and/or produced at the site of infestation (for review, see [PMID 11337413]). The predator is killed, encased in resin and expelled from the bore point of entry (a process called 'pitching out'). This process has the dual function of killing and expelling the predator, but also to form a physical barrier around the wound through evaporation of the oleoresin turpentine which allows the resin acids to seal the wound [Croteau85, Gijzen93]. Oleoresin is composed in roughly equal parts of volatile turpentine (a mixture of monoterpenes and sesquiterpenes) and rosin (also known as diterpene resin acids). The exact composition of turpentine and rosin varies from one conifer species to the next, as well as depending on the resin-producing tissue analyzed [PMID 11337413]. The main constituents of these fractions have been regrouped in the following pathways: superpathway of oleoresin turpentine biosynthesis and superpathway of diterpene resin acids biosynthesis.

Concerning this pathway:

Compared to monoterpenes, fewer sesquiterpene synthases from conifers have been identified and studied to date. Generally, the longer chain of (2E,6E)-farnesyl diphosphate compared to that of geranyl diphosphate, and the additional double bond, allows for a greater diversity of products being formed by those enzymes. Two coniferous enzymes γ-humulene synthase and δ-selinene synthase from Grand Fir ( Abies grandis) produces each in excess of 30 different sesquiterpenes olefins. In contrast, (E)-α-bisabolene synthase catalyzes only the synthesis of (E)-α-bisabolene [PMID 9618485]. Importantly, this compound has been shown to be converted by methyl-jasmonate-induced suspension cell cultures of Grand Fir into todomatuic acid, a sesquiterpene derivative structurally similar to the insect juvenile hormone III [PMID 9618485], and can disrupt insect reproduction and/or larval development [PMID 11337413].
